Pathway figure: Glycoalkaloid biosynthetic pathway in potato (modified from Khan et al.)
Paper: Sustainable Use of Bioactive Compounds from Solanum Tuberosum and Brassicaceae Wastes and by-Products for Crop Protection—A Review. Daniela Pacifico, et al. Molecules. 2021 Apr;26(8):2174. PMC8070479, F2

Caption: Glycoalkaloid biosynthetic pathway in potato (modified from Khan et al.) [].
